Organism: Homo sapiens
Source: DisGeNet, disease

Members (4):
CALCA, RARA, RARB, RXRA

Category: Lesion of Sciatic Nerve